SNAP29 (synaptosomal-associated protein, 29kDa)
Signalling relations curated in SPIKE. Organism: Homo sapiens.

Interacts with: LURAP1 (Y2H) [PMID 17145710]; NSF (IP) [PMID 20562859]